ATG14 (SGD:S000000332)
GO-CAM causal activity model. Organism: Saccharomyces cerevisiae S288C.

Annotated activities:
- ATG14 acts in pexophagy [PMID 21121900]
- ATG14 acts in macroautophagy [PMID 9712845]
- ATG14 acts in macroautophagy (part of cellular response to potassium ion starvation) [PMID 32788210]
- ATG14 has no recorded molecular function [GO_REF:0000015]
- ATG14 acts in cytoplasm to vacuole targeting by the Cvt pathway [PMID 8901576]
- ATG14 acts in piecemeal microautophagy of the nucleus [PMID 18701704]
Other statements:
- ATG14 (located in fungal-type vacuole membrane) [PMID 16421251]
- ATG14 (located in phagophore assembly site) [PMID 16421251]
- ATG14 (located in vacuole-isolation membrane contact site) [PMID 23549786]
- ATG14 (part of phosphatidylinositol 3-kinase complex, class III, type I) [PMID 11157979]